Pathway: protoporphyrin-IX biosynthesis
Organism: Bradyrhizobium sp. (strain BTAi1 / ATCC BAA-1182)

Class: Porphyrin-containing compound metabolism

Sub-pathway: coproporphyrinogen-III from 5-aminolevulinate
Step 4 of 4: Uroporphyrinogen decarboxylase, gene hemE (BBta_2192), UniProt A5EDY0, EC 4.1.1.37
  uroporphyrinogen III + 4 H(+) = coproporphyrinogen III + 4 CO2 [RHEA:19865]
  Location: Cytoplasm
  Function: Catalyzes the decarboxylation of four acetate groups of uroporphyrinogen-III to yield coproporphyrinogen-III.
  Evidence for the pathway: by sequence model
